L-arginine biosynthesis in Campylobacter jejuni subsp. jejuni serotype O:2 (strain ATCC 700819 / NCTC 11168)

Class: Amino-acid biosynthesis

Sub-pathway: N(2)-acetyl-L-ornithine from L-glutamate
Step 2 of 4: Acetylglutamate kinase, gene argB (Cj0226), UniProt Q9PIR8, EC 2.7.2.8
  N-acetyl-L-glutamate + ATP = N-acetyl-L-glutamyl 5-phosphate + ADP [RHEA:14629]
  Location: Cytoplasm
  Function: Catalyzes the ATP-dependent phosphorylation of N-acetyl-L-glutamate.
  Evidence for the pathway: by sequence model
Step 3 of 4: N-acetyl-gamma-glutamyl-phosphate reductase, gene argC (Cj0224), UniProt Q9PIS0, EC 1.2.1.38
  N-acetyl-L-glutamate 5-semialdehyde + phosphate + NADP(+) = N-acetyl-L-glutamyl 5-phosphate + NADPH + H(+) [RHEA:21588]
  Location: Cytoplasm
  Evidence for the pathway: by sequence model
Step 4 of 4: Acetylornithine aminotransferase, gene argD (Cj0227), UniProt Q9PIR7, EC 2.6.1.11
  N(2)-acetyl-L-ornithine + 2-oxoglutarate = N-acetyl-L-glutamate 5-semialdehyde + L-glutamate [RHEA:18049]
  Cofactors: pyridoxal 5'-phosphate
  Location: Cytoplasm
  Evidence for the pathway: by sequence model

Sub-pathway: carbamoyl phosphate from bicarbonate
Step 1 of 1: Carbamoyl phosphate synthase small chain, gene carA (Cj1494c), UniProt Q9PMG8, EC 6.3.5.5
  hydrogencarbonate + L-glutamine + 2 ATP + H2O = carbamoyl phosphate + L-glutamate + 2 ADP + phosphate + 2 H(+) [RHEA:18633]
  L-glutamine + H2O = L-glutamate + NH4(+) [RHEA:15889]
  Evidence for the pathway: by sequence model
Step 1 of 1: Carbamoyl phosphate synthase large chain, gene carB (Cj0279), UniProt Q9PIL7, EC 6.3.4.16, 6.3.5.5
  hydrogencarbonate + L-glutamine + 2 ATP + H2O = carbamoyl phosphate + L-glutamate + 2 ADP + phosphate + 2 H(+) [RHEA:18633]
  hydrogencarbonate + NH4(+) + 2 ATP = carbamoyl phosphate + 2 ADP + phosphate + 2 H(+) [RHEA:18029]
  Cofactors: Mg(2+), Mn(2+)
  Function: Large subunit of the glutamine-dependent carbamoyl phosphate synthetase (CPSase). CPSase catalyzes the formation of carbamoyl phosphate from the ammonia moiety of glutamine, carbonate, and phosphate donated by ATP, constituting the first step of 2 biosynthetic pathways, one leading to arginine and/or urea and the other to pyrimidine nucleotides. The large subunit (synthetase) binds the substrates ammonia (free or transferred from glutamine from the small subunit), hydrogencarbonate and ATP and carries out an ATP-coupled ligase reaction, activating hydrogencarbonate by forming carboxy phosphate which reacts with ammonia to form carbamoyl phosphate.
  Evidence for the pathway: by sequence model

Sub-pathway: L-arginine from L-ornithine and carbamoyl phosphate
Step 1 of 3: Ornithine carbamoyltransferase, anabolic, gene argF (Cj0994c), UniProt Q9PNU6, EC 2.1.3.3
  carbamoyl phosphate + L-ornithine = L-citrulline + phosphate + H(+) [RHEA:19513]
  Location: Cytoplasm
  Evidence for the pathway: curator inference (PMID:22949186)
Step 2 of 3: Argininosuccinate synthase, gene argG (Cj0665c), UniProt Q9PHK7, EC 6.3.4.5
  L-citrulline + L-aspartate + ATP = 2-(N(omega)-L-arginino)succinate + AMP + diphosphate + H(+) [RHEA:10932]
  Location: Cytoplasm
  Evidence for the pathway: by sequence model
Step 3 of 3: Argininosuccinate lyase, gene argH (Cj0931c), UniProt Q46104, EC 4.3.2.1
  2-(N(omega)-L-arginino)succinate = fumarate + L-arginine [RHEA:24020]
  Location: Cytoplasm
  Evidence for the pathway: by sequence model
